MNXR103576: Aromatic-L-Amino-Acid Decarboxylase

Reaction: CO2 (MNXM13) + 1,2-Dehydrosalsolinol (MNXM32113) = Salsolinol 1-carboxylate (MNXM81437)
Not balanced or not checked.
Compounds:
- CO2 (MNXM13; chebi:16526), CO2, charge 0, SMILES O=C=O
- 1,2-Dehydrosalsolinol (MNXM32113; chebi:178978), C10H11NO2, charge 0, SMILES CC1=NCCC2=C1C=C(O)C(O)=C2
- Salsolinol 1-carboxylate (MNXM81437; chebi:179177), C11H13NO4, charge 0, SMILES C[C@]1(C(=O)O)NCCC2=C1C=C(O)C(O)=C2

The same reaction in each source database:
- BiGG RE1921C (Aromatic-L-Amino-Acid Decarboxylase): CO2 CO2 + 2 H+ + 1,2-dehydrosalsolinol = Salsolinol 1-carboxylate
- VMH RE1921C: salsolinol 1-carboxylate => 2 h + Carbon dioxide + 1,2-dehydrosalsolinol
